Organism: Homo sapiens

Regulation collected from pathway and interaction resources:
- AR (Androgen receptor) regulates transcription of [this gene product] [HTRIdb; PMID 20610535]

Intercellular roles and location: intracellular

Target: MOB3A
Identifier: Q96BX8
Protein name: MOB kinase activator 3A